Relations between molecules in a Homo sapiens pathway from HumanCyc.
Pathway Commons derived these pairs by rule from the database's reactions. Any PMIDs belong to those reactions, and may not test the pair.

- SEPHS1 catalyses a step that precedes the step catalysed by SEPSECS [PMID 25190812].
- SEPHS2 catalyses a step that precedes the step catalysed by SEPSECS [PMID 15534230, 17142313, 19608919, 25190812].
- selenide is consumed under control of SEPHS1 [PMID 6461656, 8811175]; SEPHS2.
- L-serine zwitterion is consumed under control of SARS1 [PMID 7540217, 8890909, 9431993, 9637248]; SARS2 [PMID 10764807].
- hydrogenselenophosphate is consumed under control of SEPSECS [PMID 25190812].
- selenide is used to produce adenosine 5'-monophosphate(2-), hydrogenselenophosphate.
- L-serine zwitterion is used to produce adenosine 5'-monophosphate(2-) [PMID 7540217, 8890909, 9431993, 9637248, 10764807].
- SARS1 controls production of adenosine 5'-monophosphate(2-) [PMID 7540217, 8890909, 9431993, 9637248].
- SARS2 controls production of adenosine 5'-monophosphate(2-) [PMID 10764807].
- SEPHS1 controls production of adenosine 5'-monophosphate(2-), hydrogenselenophosphate.
- SEPHS2 controls production of adenosine 5'-monophosphate(2-) [PMID 15534230]; hydrogenselenophosphate.

Genes (5): SARS1, SARS2, SEPHS1, SEPHS2, SEPSECS
Small molecules (4): L-serine zwitterion; adenosine 5'-monophosphate(2-); hydrogenselenophosphate; selenide

Pathway: L-selenocysteine biosynthesis